il4r.1 (ZFIN:ZDB-GENE-050227-5)
Organism: Danio rerio
Type: Gene Ontology causal activity model

Annotated activities:
- il4r.1 has interleukin-4 binding [PMID 22547699]
- il4r.1 acts causally upstream of or within regeneration [PMID 27760324]
- il4r.1 acts causally upstream of or within neurogenesis [PMID 27760324]
Other statements:
- il4r.1 (located in plasma membrane) [PMID 22547699]